MNXR189815: Phosphatidylinositol 4-phosphate 5-kinase

Reaction: 1-Phosphatidyl-1D-myo-inositol 4-phosphate (Homo sapiens) + ATP = Phosphatidylinositol 4,5-bisphosphate (Homo sapiens) + H(+) + ADP
Mass and charge balanced.
Compounds:
- 1-Phosphatidyl-1D-myo-inositol 4-phosphate (Homo sapiens) (MNXM1103886; biggM:pail4p_hs), C11H15O16P2*2, charge -3, SMILES [*]C(=O)OC[C@H](COP(=O)([O-])O[C@H]1[C@H](O)[C@@H](O)[C@H](OP(=O)([O-])[O-])[C@@H](O)[C@H]1O)OC([*])=O
- ATP (MNXM3; chebi:30616), C10H12N5O13P3, charge -4, SMILES NC1=NC=NC2=C1N=CN2[C@@H]1O[C@H](COP(=O)([O-])OP(=O)([O-])OP(=O)([O-])[O-])[C@@H](O)[C@H]1O
- Phosphatidylinositol 4,5-bisphosphate (Homo sapiens) (MNXM1106035; biggM:pail45p_hs), C11H14O19P3*2, charge -5, SMILES [*]C(=O)OC[C@H](COP(=O)([O-])O[C@@H]1[C@H](O)[C@H](O)[C@@H](OP(=O)([O-])[O-])[C@H](OP(=O)([O-])[O-])[C@H]1O)OC([*])=O
- H(+) (MNXM1; mnx:PROTON), H, charge 1, SMILES [H+]
- ADP (MNXM40333; chebi:456216), C10H12N5O10P2, charge -3, SMILES NC1=NC=NC2=C1N=CN2[C@@H]1O[C@H](COP(=O)([O-])OP(=O)([O-])[O-])[C@@H](O)[C@H]1O

The same reaction in each source database:
- BiGG PI4P5K (Phosphatidylinositol 4-phosphate 5-kinase): ADP C10H12N5O10P2 + H+ + Phosphatidylinositol 4,5-bisphosphate (Homo sapiens) = ATP C10H12N5O13P3 + 1-Phosphatidyl-1D-myo-inositol 4-phosphate (Homo sapiens)
- BiGG PI4P5Kn (Phosphatidylinositol 4-phosphate 5-kinase, nuclear): ADP C10H12N5O10P2 + H+ + Phosphatidylinositol 4,5-bisphosphate (Homo sapiens) = ATP C10H12N5O13P3 + 1-Phosphatidyl-1D-myo-inositol 4-phosphate (Homo sapiens)
